trypacidin biosynthetic gene cluster from Aspergillus fumigatus Af293 (MIBiG BGC0001403)

Organism: Aspergillus fumigatus Af293 (NCBI taxon 330879)
Biosynthetic class: PKS
Locus: CM000172.1, positions 3820195-3845905
Annotation: completeness unknown, quality questionable.

Compounds
- trypacidin: C18H16O7, 344.0896 Da; SMILES CC1=CC2=C(C(=C1)OC)C(=O)C3(O2)C(=CC(=O)C=C3OC)C(=O)OC; bioactivity: antibacterial at 31.25 µg/mL; database ids pubchem:3035292

Genes, in cluster order
- AFUA_4G14450 (EAL89350.1): mannitol dehydrogenase, putative. EC 1.1.1.-
- AFUA_4G14460 (EAL89349.1): conserved hypothetical protein
- AFUA_4G14480 (EAL89348.2): conserved hypothetical protein
- AFUA_4G14470 (EAL89347.1): hypothetical protein
- AFUA_4G14490 (EAL89346.1): extracellular dihydrogeodin oxidase/laccase, putative. EC 1.10.3.2
- AFUA_4G14500 (EAL89345.1): conserved hypothetical protein
- AFUA_4G14510 (EAL89344.2): hypothetical protein. predicted role: biosynthetic, additional
- AFUA_4G14520 (EAL89343.1): toxin biosynthesis protein, putative
- AFUA_4G14530 (EAL89342.1): glutathione S-transferase Ure2-like, putative. predicted role: biosynthetic, additional; domains GST_N_3, GST_C
- AFUA_4G14540 (EAL89341.2): C6 transcription factor (AflR), putative
- AFUA_4G14550 (EAL89340.1): toxin biosynthesis regulatory protein AflJ, putative. predicted role: biosynthetic, additional
- AFUA_4G14560 (EAL89339.1): polyketide synthase, putative. predicted role: biosynthetic; domain order SAT - PKS_KS(Iterative-KS) - PKS_AT - PT - ACP
- AFUA_4G14570 (EAL89338.1): metallo-beta-lactamase domain protein, putative. predicted role: biosynthetic, additional
- AFUA_4G14580 (EAL89337.1): O-methyltransferase, putative. predicted role: biosynthetic, additional

References: PMID 26242966, PMID 26278536, PMID 27611015, doi:10.1007/s13205-022-03194-3